Pathway figure: The ubiquitin (Ub)-proteasome Pathway
Paper: Skeletal muscle atrophy and the E3 ubiquitin ligases MuRF1 and MAFbx/atrogin-1. Sue C. Bodine, et al. Am J Physiol Endocrinol Metab. 2014 Sep 15;307(6):E469-E484. PMC4166716, F2
Text mining of the figure suggests these Homo sapiens genes: SKP1, CUL1

Caption: The ubiquitin (Ub)-proteasome Pathway. The process of ubiquitination is controlled by the Ub-activating enzymes (E1), Ub-conjugating enzymes (E2), and Ub-protein ligases (E3). Both MuRF1 and MAFbx are E3 Ub ligases that control the ubiquitination of specific substrates. Ub can be added to a substrate as a single monomer on one (monoubiquitination) or more lysines (multiubiquitination) or as a chain of ubiquitins of variable length on a single lysine (polyubiquitination). The model of ubiquitination can lead to different substrate fates. Polyubiquitination of a substrate with a ubiquitin chain using K11 or K48 linkages generally results in proteasomal degradation, whereas Ub chains using K63 linkages can lead to alterations in signaling or endocytosis. RBX, RING finger protein.
